RALY (Homo sapiens): relations recorded in Comparative Toxicogenomics Database
Gene-to-gene relations here were derived automatically, often by joining two papers through a shared chemical. They need not mean that one gene acts on the other.

RALY has its expression controlled by FGF2 [PMID 37664457].
RALY is affected by 3',5'-cyclic UMP; 4,4'-sulfonyldiphenol [PMID 34186270]; Arsenic Trioxide [PMID 25419056]; Bisphenol B [PMID 34186270]; CGP 52608 [PMID 28238834]; FR900359 [PMID 37730182]; Selenium [PMID 19244175]; Vitamin E [PMID 19244175]; benzo[a]pyrene [PMID 27901495]; benzo[e]pyrene [PMID 30157460]; bisphenol A [PMID 31675489, 34186270]; bisphenol F [PMID 34186270]; caffeine [PMID 35688186]; copper(II) sulfate [PMID 19549813]; deoxynivalenol [PMID 33890134]; doxorubicin [PMID 29803840]; ethanol [PMID 29432896]; ivermectin [PMID 32959892]; lead(0) [PMID 19921347]; methapyrilene [PMID 30157460]; methyl methanesulfonate [PMID 23649840]; nickel sulfate [PMID 18651567]; paracetamol [PMID 29067470]; quercetin [PMID 35688186]; ribonucleotide.
RALY is affected by temozolomide [PMID 31758290]; urethane [PMID 28818685]; valproic acid [PMID 25979313].
RALY is in a complex with RORA.